Candidate Homo sapiens genes, from OCR of the figure and alias matching: CGAS, IRF3, TLR2, TLR4, MYD88, TLR8, TLR7, IRF7, TRAF6, TLR9, TLR3, TRAF3

Caption: The interaction between the innate immune factors. ① The HIV replication cycle. After PRRs recognize and bind to HIV, the viral outer membrane fuses with the cell membrane, and the viral RNA enters the cytoplasm. Under the action of reverse transcriptase, viral RNA is reverse transcribed to produce RNA-DNA hybrid strands, which are subsequently transcribed to produce double-stranded DNA. The viral double-stranded DNA integrates into the pre-viral gene of host DNA, which is then latent or transcribed into mRNA, and then translated to viral protein and packaged into a complete virus. The mature progeny virus is released to produce new HIV by budding. ② MyD88 dependent pathway. In ECs/LTNPs, HIV is recognized by TLR7/8 and TLR9, and the activated TLRs stimulate the MyD88 signaling pathway, then activate TRAF 6 and recruit NF-κB and IRF7, and increase the production of type I interferons, TNF-α, IL-1, and IL-6, thereby controlling virus replication and delaying disease progression. ③ MyD88-independent pathway in ECs or LTNPs. The dsRNA binds TLR3, then stimulates the TRIF signal pathway, raises TRAF3/TRAF6, and recruits NF-κB and IRF3 to trigger type I interferons and TNF-α. ④ The DNA receptor signaling pathway in ECs/LTNPs. The dsDNA binds cGAS, stimulates STING signal pathway, recruits IRF3/TBK1, then activates NF-κB and IRFs, and triggers type I interferons, TNF-α, IL-1, and IL-6 production, thus slowing the disease progression. ⑤ The RNA receptors signaling pathways in HIV infection. The RIG-1/MDA5 recognizes dsRNA, binds Cardif in the mitochondria, raises IKK, and activates NF-κB to trigger type I interferons production. However, the role of RLRs signaling pathway in ECs remains unclear.
Paper: The Role of Innate Immunity in Natural Elite Controllers of HIV-1 Infection. Yuting Shi, et al. Front Immunol. 2022;13:780922. PMC8861487, F2
Pathway figure: Innate Immunity in Natural Elite Controllers of HIV-1 Infection
